superpathway of hydrogen production

Source: MetaCyc pathway diagram

Processes:
1. 2 H+ + 2 a reduced ferredoxin [iron-sulfur] cluster => 2 an oxidized ferredoxin [iron-sulfur] cluster + H2
   catalysed by: Mbh hydrogenase (MbhE, MbhC, MbhK, MbhI, MbhL, MbhG, MbhH, MbhF, MbhN, Mbh A, MbhJ, MbhM, MbhD, MbhB); ech hydrogenase (EchA, EchD, EchB, EchE, EchF, EchC); ech hydrogenase (EchB, EchE, EchC, EchF, EchD, EchA)
2. NAD+ + H2 <=> NADH + H+
   catalysed by: [NiFe]-hydrogenase (soluble) (HoxY, HoxH, HoxF, HoxU) (needs or is activated by a [4Fe-4S] iron-sulfur cluster, a [3Fe-3S] iron-sulfur cluster, FMN, a [2Fe-2S] iron-sulfur cluster, Ni2+) (inhibited by Cu2+, p-chloromercuribenzoate, Na+, Hg2+, Cd2+, sodium chloride); NADH-dependent hydrogenase (HydC, HydB, HydA, HydD); bidirectional hydrogenase (HoxU, HoxH, HoxE, HoxY, HoxF)

Identifier: PWY-6751
